mmp23bb (ZFIN:ZDB-GENE-050417-448)
GO-CAM causal activity model. Organism: Danio rerio.

Annotated activities:
- mmp23bb acts causally upstream of or within liver development [PMID 21064033]